Nucleosome remodeling complex
Organism: Homo sapiens. WikiPathways WP5572.
Classified as: Werner syndrome; epilepsy

This pathway shows the nucleosome remodeling complex. These processes are involved in the Tessadori-Bicknell-van Haaften syndrome 3 (TEBINVAD) - for an overview of this syndrome see WP5575.

Interactions (the order is not curated; it follows the arrows of the diagram):
1. DNA-dependent (CHEK2, IPO4, NASP, HAT1, H4C5, ASF1B, ASF1A) binds (H2A (H2AC11), H2B, H3, H4 (H4C16)) (PMID 16728391)
2. (H2A (H2AC11), H2B, H3, H4 (H4C16)) -> [Nucleosome assembly] (PMID 16728391)
3. CAF-1 [extracellular region] -> [S-phase progression in cell cycle] (PMID 16728391)
4. CAF-1 [extracellular region] binds PCNA (PMID 20002496)
5. PCNA -> Ataxia-Telangiectasia-Like Disorder 2 (PMID 24911150)
6. Histone chaperone (proteins) -> Histone variants (PMID 20002496)
7. Histone chaperone (proteins) -> [Chromatin (dis)assembly] (PMID 20002496)
8. CAF-1 [extracellular region] -> (H2A (H2AC11), H2B, H3, H4 (H4C16)) (PMID 23288364)
9. NASP [extracellular region] is linked to [DNA replication]
10. HIRA -> [Tessadori-Bicknell-van Haaften syndrome variants]
11. DAXX -> [Tessadori-Bicknell-van Haaften syndrome variants]
12. DNA-independent (HIRA, ASF1A, HAT1, NASP, ASF1B) binds (H2A (H2AC11), H2B, H3, H4 (H4C16)) (PMID 16728391)
13. NASP [extracellular region] -> [DNA replication] (PMID 16728391)
14. NASP [extracellular region] -> Proper completion of normal development (PMID 16728391)
15. NASP [extracellular region] -> Cell proliferation (PMID 16728391)
16. NASP [extracellular region] -| Embryonic death at blastula stage (PMID 16728391)
17. NASP [extracellular region] binds XRCC6:XRCC5:PRKDC complex (PMID 16728391)
18. XRCC6:XRCC5:PRKDC complex -> [DNA double-strand break repair] (PMID 16728391)
19. FACT [extracellular region] -> (H2A (H2AC11), H2B, H3, H4 (H4C16)) (PMID 23288364)
20. MCM2 binds H3 (PMID 26186914)
21. MCM2 binds (ASF1A, ASF1B) (this step inhibits [NCP formation]; PMID 26186914)
22. (ASF1A, ASF1B) => MCM2:ASF1A:ASF1B:H3:H4 (H4C16) complex (PMID 26186914)

Also drawn, without a connecting line: Double-stranded DNA [extracellular region]

Genes and proteins (24): SSRP1, CHAF1B, RBBP4, SUPT16H, CHAF1A, PCNA, XRCC6, XRCC5, DAXX, NAP1L1, PRKDC, MCM2, ASF1A, ASF1B, HIRA, H2AC11, H2B, H3, H4C16, CHEK2, IPO4, NASP, HAT1, H4C5

Metabolites: Double-stranded DNA

Linked pathways: Human Fact and DNA double-strand break (repair); Tessadori-Bicknell-van Haaften syndrome variants; NCP formation; Nucleosome assembly; S-phase progression in cell cycle; DNA double-strand break repair; Chromatin (dis)assembly; DNA replication
Diagram labels: Multichaperone nucleosome-remodelling complex members; Legend; Complex
Literature for components:
- DAXX: PMID 23142979
References:
- Plotnikov AN et al. (2014) Structural insights into acetylated-histone H4 recognition by the bromodomain-PHD finger module of human transcriptional coactivator CBP. Structure. PMID 24361270
- Ali-Ahmad A et al. (2019) CENP-C unwraps the human CENP-A nucleosome through the H2A C-terminal tail. EMBO Rep. PMID 31475439
- Das C et al. (2014) Binding of the histone chaperone ASF1 to the CBP bromodomain promotes histone acetylation. Proc Natl Acad Sci U S A. PMID 24616510
- Chen S et al. (2015) Structure-function studies of histone H3/H4 tetramer maintenance during transcription by chaperone Spt2. Genes Dev. PMID 26109053
- Silljé HH et al. (2001) Identification of human Asf1 chromatin assembly factors as substrates of Tousled-like kinases. Curr Biol. PMID 11470414
- Ganapathi M et al. (2019) Recessive Rare Variants in Deoxyhypusine Synthase, an Enzyme Involved in the Synthesis of Hypusine, Are Associated with a Neurodevelopmental Disorder. Am J Hum Genet. PMID 30661771
- Dejmek J et al. (2009) DNA-dependent protein kinase (DNA-PK)-dependent cisplatin-induced loss of nucleolar facilitator of chromatin transcription (FACT) and regulation of cisplatin sensitivity by DNA-PK and FACT. Mol Cancer Res. PMID 19372586
- Fard YA et al. (2024) Epigenetic underpinnings of the autistic mind: Histone modifications and prefrontal excitation/inhibition imbalance. Am J Med Genet B Neuropsychiatr Genet. PMID 38837296
- Baple EL et al. (2014) Hypomorphic PCNA mutation underlies a human DNA repair disorder. J Clin Invest. PMID 24911150
- Liu CP et al. (2012) Structure of the variant histone H3.3-H4 heterodimer in complex with its chaperone DAXX. Nat Struct Mol Biol. PMID 23142979
- Wang H et al. (2015) Structure of the quaternary complex of histone H3-H4 heterodimer with chaperone ASF1 and the replicative helicase subunit MCM2. Protein Cell. PMID 26186914
- Tsunaka Y et al. (2016) Integrated molecular mechanism directing nucleosome reorganization by human FACT. Genes Dev. PMID 26966247
- Richardson RT et al. (2006) Nuclear autoantigenic sperm protein (NASP), a linker histone chaperone that is required for cell proliferation. J Biol Chem. PMID 16728391
- Morozumi Y et al. (2016) Atad2 is a generalist facilitator of chromatin dynamics in embryonic stem cells. J Mol Cell Biol. PMID 26459632
- Zou JX et al. (2007) ANCCA, an estrogen-regulated AAA+ ATPase coactivator for ERalpha, is required for coregulator occupancy and chromatin modification. Proc Natl Acad Sci U S A. PMID 17998543
- Okuwaki M et al. (2010) Functional characterization of human nucleosome assembly protein 1-like proteins as histone chaperones. Genes Cells. PMID 20002496
- Zeng L et al. (2008) Structural basis of site-specific histone recognition by the bromodomains of human coactivators PCAF and CBP/p300. Structure. PMID 18400184
- Nishioka K et al. (2002) PR-Set7 is a nucleosome-specific methyltransferase that modifies lysine 20 of histone H4 and is associated with silent chromatin. Mol Cell. PMID 12086618
- Sekulic N et al. (2010) The structure of (CENP-A-H4)(2) reveals physical features that mark centromeres. Nature. PMID 20739937
- Olley G et al. (2018) BRD4 interacts with NIPBL and BRD4 is mutated in a Cornelia de Lange-like syndrome. Nat Genet. PMID 29379197
- Ho CH et al. (2021) Structural basis of nucleosomal histone H4 lysine 20 methylation by SET8 methyltransferase. Life Sci Alliance. PMID 33574035
- Reijnders MRF et al. (2018) De Novo and Inherited Loss-of-Function Variants in TLK2: Clinical and Genotype-Phenotype Evaluation of a Distinct Neurodevelopmental Disorder. Am J Hum Genet. PMID 29861108
- Burgess RJ et al. (2013) Histone chaperones in nucleosome assembly and human disease. Nat Struct Mol Biol. PMID 23288364